Coenzyme F420 biosynthesis in Streptomyces griseus subsp. griseus (strain JCM 4626 / CBS 651.72 / NBRC 13350 / KCC S-0626 / ISP 5235)

Class: Cofactor biosynthesis

Member: Phosphoenolpyruvate transferase, gene fbiA (SGR_4501), UniProt B1VUV4, EC 2.7.8.28
  enolpyruvoyl-2-diphospho-5'-guanosine + 7,8-didemethyl-8-hydroxy-5-deazariboflavin = dehydro coenzyme F420-0 + GMP + H(+) [RHEA:27510]
  Cofactors: Mg(2+)
  Function: Catalyzes the transfer of the phosphoenolpyruvate moiety from enoylpyruvoyl-2-diphospho-5'-guanosine (EPPG) to 7,8-didemethyl-8-hydroxy-5-deazariboflavin (FO) with the formation of dehydro coenzyme F420-0 and GMP.
  Evidence for the pathway: by sequence model
